AKAP8L: innate immunity interactions
Curated in InnateDB. Organism: Homo sapiens.

RNF2 (RING1B) physically associates with AKAP8L (physical association). anti bait coimmunoprecipitation, epithelial cell, prostate gland, PMID 24457600
SUZ12 physically associates with AKAP8L (physical association). anti bait coimmunoprecipitation, epithelial cell, prostate gland, PMID 24457600